A KEGG ortholog group

Functional classification
  KEGG Orthology (KO) > Brite Hierarchies > Protein families: genetic information processing > DNA repair and recombination proteins
  DNA repair and recombination proteins > Eukaryotic type > Check point factors > Other check point factors

Name of this ortholog: antagonist of mitotic exit network protein 1
KEGG ortholog K15081
Symbol: AMN1

Genes in model organisms
  Saccharomyces cerevisiae (budding yeast): AMN1

References
  Wang Y et al. Exit from exit: resetting the cell cycle through Amn1 inhibition of G protein signaling. Cell 112:697-709 (2003) doi:10.1016/S0092-8674(03)00121-1
